Curated chemical-gene interactions, Comparative Toxicogenomics Database
Organism: Homo sapiens

The compound results in decreased activity of protein:
- AKR1C4 (PMID 8543560)

Compound: phenolphthalein monophosphate (MeSH C048693)
